zinc chloride
Danio rerio, Comparative Toxicogenomics Database, MeSH C016837

Zinc chloride results in increased expression of mRNA:
- mt2 (PMID 15245916)

Interactions in context:
- ABCB7 protein results in decreased susceptibility to zinc chloride (PMID 27734548)
- zinc chloride inhibits the reaction [Cadmium Chloride inhibits the reaction [Estradiol results in increased expression of CYP19A1B protein]] (PMID 26857037)
